Ribose (cpd05267) in ModelSEED biochemistry

formula C5H10O5, charge 0, mass 150.0; SMILES O[C@@H]1[C@H](O)[C@H](O)CO[C@H]1O; InChIKey SRBFZHDQGSBBOR-TXICZTDVSA-N

Synonyms: aldehydo-D-ribose; RIBOSE(PYRANOSE FORM); WURCS=2.0/1,1,0/[a222h-1b_1-5]/1/; beta-D-Ribopyranose; beta-D-ribopyranose

KEGG C08353; MetaCyc CPD-15818, CPD0-1110; ChEBI 27476

Formed in:
- H2O [inside] + ATP [inside] + Ribose [outside] => ADP [inside] + Phosphate [inside] + H+ [inside] + Ribose [inside] (rxn18436, EC 3.6.3.17)
- Ribose [outside] <=> Ribose [inside] (rxn29250)
- H+ [outside] + Ribose [outside] <=> H+ [inside] + Ribose [inside] (rxn29625)
- H2O + Adenosine => Adenine + Ribose (rxn30599)
- H2O + Inosine => HYXN + Ribose (rxn30713)
- H2O + trans-Zeatin riboside => Zeatin + Ribose (rxn30840)
- H2O + cis-Zeatin riboside => Ribose + cis-Zeatin (rxn30841)
- H+ + Dihydrolipoate + ribose-1-arsenate => Lipoate + Arsenite + Ribose (rxn30882)
- H2O + N-Ribosylnicotinamide <=> H+ + Nicotinamide + Ribose (rxn30964)
- H2O + Xanthosine => XAN + Ribose (rxn30981)
- H2O + Guanosine => Guanine + Ribose (rxn30982)
- H2O + Uridine => Uracil + Ribose (rxn31103)
- H2O + ribose-5-phosphate => Phosphate + Ribose (rxn46002)
Consumed in:
- H2O [inside] + ATP [inside] + Ribose [outside] <=> ADP [inside] + Phosphate [inside] + H+ [inside] + D-Ribose [inside] (rxn11176)
- H+ [outside] + Ribose [outside] <=> H+ [inside] + D-Ribose [inside] (rxn11277)
- Ribose <=> beta-D-Ribofuranose (rxn11775, EC 5.-.-.-, 5.4.99.-)
- ATP + Ribose <=> ADP + H+ + ribose-5-phosphate (rxn30765, EC 2.7.1.15)
- N6-Dimethylallyladenine + Ribose => Indolepyruvate (rxn30837)
- H2O + NADP + Ribose <=> NADPH + 2 H+ + D-Ribonate (rxn40720, EC 1.1.1.115)
- Ribose <=> D-Ribose (rxn40996)
- Ribose <=> D-Ribulose (rxn46472, EC 5.3.1.20)
- Ribose <=> D-Ribopyranose (rxn47187)